ZNRF2 (zinc and ring finger 2)
Signalling relations curated in SPIKE. Organism: Homo sapiens.

Upstream: ATM regulates (effect not stated) ZNRF2 by phosphorylation [Matsuoka 2007, PMID 17525332]